fusarin C biosynthetic gene cluster (FunBGCs FBGC00273)

Organism: Fusarium verticillioides 7600
Core enzymes: PKS-NRPS

Genes, in cluster order
- FUS9 (FVEG_11078; EWG52297.1): methyltransferase FUS9
- FUS8 (FVEG_11079; EWG52298.1): cytochrome P450 monooxygenase FUS8
- FUS7 (FVEG_11080; EWG52299.1): aldehyde dehydrogenase FUS7
- FUS6 (FVEG_11081; EWG52303.1): major facilitator superfamily transporter FUS6
- FUS5 (FVEG_11082; EWG52304.1): esterase FUS5
- FUS4 (FVEG_11083; EWG52305.1): aspartic protease FUS4
- FUS3 (FVEG_11084; EWG52306.1): glutathione S-transferase FUS3
- FUS2 (FVEG_11085; EWG52307.1): hydrolase FUS2
- FUS1 (FVEG_11086; EWG52308.1): polyketide synthase-nonribosomal peptide synthetase FUS1

References: PMID 22652150, doi:10.1016/j.fgb.2012.05.010